Text mining of the figure suggests these Homo sapiens genes: MFN2, VAPB, ATF6

Caption: The mitochondria-associated endoplasmic reticulum (ER) membrane (MAM) regulates ER stress and insulin signaling. Some ER stress-associated proteins may localize to the MAM and may be regulated by MAM-resident proteins. An overwhelmed unfolded protein response (UPR) can directly or indirectly inhibit AKT phosphorylation by activating the JNK pathway.
Paper: The Molecular Mechanisms Underlying Mitochondria-Associated Endoplasmic Reticulum Membrane-Induced Insulin Resistance. Han Cheng, et al. Front Endocrinol (Lausanne). 2020;11:592129. PMC7719781, F5
Pathway figure: Mitochondria-associated endoplasmic reticulum (ER) membrane (MAM) regulates ER stress and insulin signaling
